DL and DIF homodimers complexed with CACT are all phosphorylated in the TL receptor 'signalling complex'

Organism: Drosophila melanogaster
Source: Reactome R-DME-214844

Parent pathway: Degradation of NF-kappa-B inhibitor, CACT

Spatzle (SPZ) dimer binding leads to Toll (TL) receptor homodimerisation and activation.
Evidence (PubMed): 15229471, 15199954

Steps (the source gives no order):

1. CACT and DL dimer are phosphorylated in TL:WEK:MYD88:TUB:PLL 'signalling complex'
Pelle (PLL) may be the kinase that phosphorylates both Cactus (CACT) and the Dorsal (DL) homodimer but the biochemical evidence for this is currently inconclusive. CACT is phosphorylated in its N-terminal half within the first 125 residues. In this region, there are two IKK target-like motifs, involving Ser74 and Ser78 in one, and Ser116 in the other. However, it is not clear which of these residues need to be phosphorylated. DL homodimer is phosphorylated at both Ser317 residues while associated with CACT.
Reaction: 3 ATP [cytosol] + SPZ dimer:TL dimer:SPZ dimer:PLL:MYD88:TUB:WEK dimer:MYD88:TUB:Phospho PLL:DL dimer:CACT [plasma membrane] -> SPZ dimer:TL dimer:SPZ dimer:PLL:MYD88:TUB:WEK dimer:MYD88:TUB:Phospho PLL:Phospho DL dimer:Phospho CACT [plasma membrane] + 3 ADP [cytosol]
Enzyme or catalyst: unknown kinase [cytosol], protein serine/threonine kinase activity (EC 2.7.11.-)
Where:
  SPZ dimer:TL dimer:SPZ dimer:PLL:MYD88:TUB:WEK dimer:MYD88:TUB:Phospho PLL:DL dimer:CACT = complex of PLL, DL dimer:CACT, 2 SPZ dimer:TL, WEK dimer, Phospho PLL, 2 MYD88:TUB
  DL dimer:CACT = complex of DL dimer, CACT
  DL dimer = complex of 2 DL
  SPZ dimer:TL = complex of SPZ dimer, TL
  SPZ dimer = complex of 2 SPZ
  WEK dimer = complex of 2 WEK
  Phospho PLL: with phosphorylated residue
  MYD88:TUB = complex of MYD88, TUB
  SPZ dimer:TL dimer:SPZ dimer:PLL:MYD88:TUB:WEK dimer:MYD88:TUB:Phospho PLL:Phospho DL dimer:Phospho CACT = complex of PLL, Phospho DL dimer:Phospho CACT, 2 SPZ dimer:TL, WEK dimer, Phospho PLL, 2 MYD88:TUB
  Phospho DL dimer:Phospho CACT = complex of Phospho CACT, Phospho DL dimer
  Phospho CACT: with O-phospho-L-serine
  Phospho DL dimer = complex of 2 Phospho DL
  Phospho DL: with O-phospho-L-serine at 317
Evidence (PubMed): 8948598, 10660298, 11532919, 10072384
Follows, from another pathway: DL dimer binds to TUB and phosphorylated PLL in TL:WEK:MYD88:TUB:PLL 'signalling complex' (in DL and DIF homodimers bind to TUB and phosphorylated PLL in the TL receptor 'signalling complex')
Leads on, in another pathway, to: Phosphorylated CACT and DL dimer dissociate from the TL:WEK:MYD88:TUB:PLL 'signalling complex' (in Phosphorylated CACT, DL and DIF homodimers dissociate from the TL receptor 'signalling complex')

2. CACT and DL/DIF dimer are phosphorylated in TL:MYD88:TUB:PLL 'signalling complex'
Pelle (PLL) may be the kinase that phosphorylates both Cactus (CACT) and the Dorsal/Dorsal-related immunity factor (DL/DIF) homodimer but the biochemical evidence for this is currently inconclusive. DL/DIF homodimer is phosphorylated while associated with CACT. DL is phosphorylated on Ser317 while DIF is very likely to be phosphorylated at Ser348 (inferred from DL). CACT is phosphorylated in its N-terminal half within the first 125 residues. In this region, there are two IKK target-like motifs, involving Ser74 and Ser78 in one, and Ser116 in the other. However, it is not clear which of these residues need to be phosphorylated.
Reaction: 3 ATP [cytosol] + SPZ dimer:TL dimer:SPZ dimer:MYD88:TUB:Phospho PLL:DL/DIF dimer:CACT [plasma membrane] -> SPZ dimer:TL dimer:SPZ dimer:MYD88:TUB:Phospho PLL:Phospho DL/DIF dimer:Phospho CACT [plasma membrane] + 3 ADP [cytosol]
Enzyme or catalyst: unknown kinase [cytosol], protein serine/threonine kinase activity (EC 2.7.11.-)
Where:
  SPZ dimer:TL dimer:SPZ dimer:MYD88:TUB:Phospho PLL:DL/DIF dimer:CACT = complex of DL/DIF dimer:CACT, 2 SPZ dimer:TL, Phospho PLL, MYD88:TUB
  DL/DIF dimer:CACT = complex of DL/DIF dimer, CACT
  DL/DIF dimer = any of DL dimer, DIF dimer
  DIF dimer = complex of 2 DIF
  SPZ dimer:TL dimer:SPZ dimer:MYD88:TUB:Phospho PLL:Phospho DL/DIF dimer:Phospho CACT = complex of Phospho DL/DIF dimer:Phospho CACT, 2 SPZ dimer:TL, Phospho PLL, MYD88:TUB
  Phospho DL/DIF dimer:Phospho CACT = complex of Phospho CACT, Phospho DL/DIF dimer
  Phospho DL/DIF dimer = any of Phospho DL dimer, Phospho DIF dimer
  Phospho DIF dimer = complex of 2 Phospho DIF
  Phospho DIF: with O-phospho-L-serine at 348
Evidence (PubMed): 8948598, 10660298, 11532919, 10072384
Follows, from another pathway: DL/DIF dimer binds to TUB and phosphorylated PLL in TL:MYD88:TUB:PLL 'signalling complex' (in DL and DIF homodimers bind to TUB and phosphorylated PLL in the TL receptor 'signalling complex')
Leads on, in another pathway, to: Phosphorylated CACT and DL/DIF dimer dissociate from the TL:MYD88:TUB:PLL 'signalling complex' (in Phosphorylated CACT, DL and DIF homodimers dissociate from the TL receptor 'signalling complex')

Members (9): Dif, Myd88, Tl, cact, dl, pll, spz, tub, wek